Possible Homo sapiens genes, matched automatically to the figure's text: TBP, TAF1, TAF2, TAF9, TAF6

Caption: KEGG pathway enrichment analysis of the ANRIL methylated region. General transcription factors for RNA polymerase II. TFIID is composed of TATA-binding protein (TBP) and a number of TBP-associated factors (TAFs). Pol II: RNA polymerase II; TAF: TATA box-binding protein-associated factor; TBP: TATA box-binding protein; BRE: TFIIB recognition element; DPE: downstream promoter element; INR: initiator; DCE: downstream core components; MTE: motif ten elements
Paper: Genetic and epigenetic associations of ANRIL with coronary artery disease and risk factors. Bayi Xu, et al. BMC Med Genomics. 2021;14:240. PMC8496081, F5
Pathway figure: Genetic and epigenetic associations of ANRIL with coronary artery disease and risk factors
